Candidate Homo sapiens genes, from OCR of the figure and alias matching: HDAC1, PRKDC, RAE1, RBBP4, PARP1, UBD, SMARCA2, KHSRP, CAND1, E2F3, EGR1, NR3C1, CCNE1, MCM4, GAPDH, MCM7, MCM2, XPO1, FYN, PNKP, GNB2, YWHAH, MCM3, RAF1, ARHGEF1, TRAF2, GRN, RAC1, TRA, FOS, PTN, PIAS4, EZH2, NONO, CXCL10, GBP2, NEDD4, CASP9, POR

Caption: The five most significantly enriched Kyoto Encyclopedia of Genes and Genomes pathways extracted from the protein-protein interaction network. (A) Influenza A; (B) cell cycle; (C) pathways in cancer; (D) colorectal cancer; (E) TCR signaling pathway. Red and green colored nodes represent upregulated and downregulated genes, respectively. TCR, T cell receptor.
Paper: Cholangiocarcinoma-associated genes identified by integrative analysis of gene expression data. Wei Zhong, et al. Mol Med Rep. 2018 Apr;17(4):5744-5753. PMC5866017, F6
Pathway figure: Enriched pathways in cholangiocarcinoma
